nucleotide diphosphatase
Rhea reaction RHEA:28362

Enzyme classification: EC 3.6.1.9, nucleotide diphosphatase
Equation: dGTP + H2O = dGMP + diphosphate + H(+)
Left side:
- dGTP [dGTP(4−)]: CHEBI:61429; formula C10H12N5O13P3, charge -4; SMILES Nc1nc2c(ncn2[C@H]2C[C@H](O)[C@@H](COP(=O)([O-])OP(=O)([O-])OP(=O)([O-])[O-])O2)c(=O)[nH]1
- H2O [water]: CHEBI:15377; formula H2O, charge 0; SMILES O
Right side:
- dGMP [2'-deoxyguanosine 5'-monophosphate(2−)]: CHEBI:57673; formula C10H12N5O7P, charge -2; SMILES Nc1nc2c(ncn2[C@H]2C[C@H](O)[C@@H](COP(=O)([O-])[O-])O2)c(=O)[nH]1
- diphosphate [diphosphate(3−)]: CHEBI:33019; formula HO7P2, charge -3; SMILES O=P([O-])([O-])OP(=O)([O-])O
- H(+) [hydron]: CHEBI:15378; formula H, charge 1; SMILES [H+]
Reaction SMILES (left to right): N/C1=N/C2=C(N=CN2[C@H]2C[C@H](O)[C@@H](COP(=O)([O-])OP(=O)([O-])OP(=O)([O-])[O-])O2)C(=O)N1.[H]O[H]>>NC1=NC2=C(N=CN2[C@H]2C[C@H](O)[C@@H](COP(=O)([O-])[O-])O2)C(=O)N1.O=P([O-])([O-])OP(=O)([O-])O.[H+]
Status: approved, chemically balanced.
Gene Ontology function: GO:0036217 dGTP diphosphatase activity
Cross-references: EcoCyc RXN0-385; MetaCyc RXN0-385; KEGG R01855
Specific form of: a 2'-deoxyribonucleoside 5'-triphosphate + H2O = a 2'-deoxyribonucleoside 5'-phosphate + diphosphate + H(+) (RHEA:44644)

Enzymes curated in Swiss-Prot (5 proteins, 5 organisms):
- Acinetobacter phage SH-Ab 15497: SHab15497_00040, dATP/dGTP diphosphohydrolase (A0A2H5BHG5; experimental; PMID:33926954)
- Homo sapiens (Human): NUDT15, Nucleotide triphosphate diphosphatase NUDT15 (Q9NV35; physiological direction left-to-right; experimental; PMID:38944687)
- Cyanophage S-2L (Cyanobacteria phage S-2L): S2L_23, dATP/dGTP diphosphohydrolase (A0A7U3TBV3; by similarity)
- Mus musculus (Mouse): Nudt15, Nucleotide triphosphate diphosphatase NUDT15 (Q8BG93; physiological direction left-to-right; by similarity)
- Salmonella phage PMBT28: dATP/dGTP diphosphohydrolase (A0A2L0V161; by similarity)

Literature: PMID:38944687, PMID:33926954, PMID:12218018
